Fatty acid binding protein-1 (FABP1) and the human FABP1 T94A Variant: Roles in the Endocannabinoid System and Dyslipidemias
Fatty acid binding protein-1 (FABP1) and the human FABP1 T94A Variant: Roles in the Endocannabinoid System and Dyslipidemias. Friedhelm Schroeder, et al. Lipids. ;51(6):655-676. PMC5408584, F4

By binding anandamide (AEA) and 2-arachidonoylglycerol (2-AG), FABP1 may influence key aspects of the hepatic endocannabinoid system: A). FABP1 may facilitate AEA and 2-AG release/solubilization into the cytosol after their enzymatic cleavage/synthesis from plasma membrane phospholipids by N-acyl phosphatidylethanolamine phospholipase D (NAPE-PLD) and diacylglycerol lipase α and β (DAGLα and DAGLβ). FABP1 may or may not facilitate bound AEA and 2-AG for transport/efflux across the plasma membrane and activation of CB receptors on the exofacial leaflet and/or intracellular sites for degradation/hydrolysis. FABP1 is known to enhance the cytosolic transport of other bound ligands (, , , , ). B). FABP1 may facilitate the re-uptake of AEA and 2-AG from the plasma membrane after these lipophilic ligands cross the plasma membrane by diffusion or via G protein-coupled cannabinoid receptor 1 (CB1). Reuptake of 2-AG may also occur via G protein-coupled endocannabinoid receptor (CB2). CB2 is expressed only in embryonic liver and in diseased conditions such as fatty liver (, ). CB1 and CB2 activation has been linked to diet-induced hepatic steatosis, primary biliary cirrhosis, chronic hepatitis, and alcoholic liver (). CB1 activation in mice enhances lipogenesis through the sterol regulatory element binding protein-1c (SREBP1c) pathway which induces transcription of multiple genes in lipogenesis such as SREBP1c itself, acyl CoA carboxylase (ACC), fatty acid synthase (FAS), and stearoyl CoA desaturase (SCD1) (). C). Upon FABP1-mediated release of plasma membrane and/or CB receptor bound AEA or 2-AG into the cytosol, FABP1 may transport the bound AEA (and 2-AG?) into the nucleus for PPARα activation. Although anandamide has been shown to bind PPARα and enhance PPARα activation (), liver fat accumulation in hepatic steatosis results in decreased LCFA oxidation—likely through saturation and/or inhibition of the PPARα pathway by the increasing fat load or damage by inflammation (). D) FABP1 may also transport the bound AEA to the degradative enzyme fatty acid amide hydrolase (FAAH) localized with smooth endoplasmic reticulum, mitochondria, lipid droplets, and more rarely at the cell membrane (–) by a process analogous to that established for other FABP family members (FABP3,5,7) in brain (–, ). In human liver FABP1 may also transport AEA to/from lysosomes, where it is degraded by N-acylethanolamide acid amide hydrolase (NAAA) (, ). Finally, FABP1 may transport bound 2-AG for degradation by monoacylglycerol lipase (MAGL), an enzyme found at lower levels in liver than brain or other tissues where it is localized diffusely in cytosol and less so in membranes without overall compartmental preference ().

Text mining of the figure suggests these Homo sapiens genes: FAS, RXRA, PPARA, CPT2, FAAH, NAAA
